Sell
Organism: Mus musculus
Protein name: L-selectin

Ligands in cell-cell communication lists:
1. Cd34 (Hematopoietic progenitor cell antigen CD34): listed by Baccin 2020, Cain 2020, CellTalkDB, ConnectomeDB2025, LIANA mouse consensus, NicheNet v1, OmniPath ligrecextra, Skelly 2018; stimulation; membrane ligand; curators' verdict: correct; PMID 9498065, 7692600, 8977216, 12889478, 35922511
2. Podxl2 (Podocalyxin-like protein 2): listed by Baccin 2020, Cain 2020, CellTalkDB, ConnectomeDB2025, LIANA mouse consensus, NicheNet v1, Skelly 2018; inferred from the human pair; membrane ligand; curators' verdict: correct; PMID 12889478
3. Selplg (P-selectin glycoprotein ligand 1): listed by Baccin 2020, Cain 2020, CellChatDB v2, CellTalkDB, ConnectomeDB2025, LIANA mouse consensus, Skelly 2018; SELPLG signalling; cell-cell contact; inferred from the human pair; membrane ligand; curators' verdict: irrelevant; PMID 8892633, 8896607, 28178038, 10725346
4. Podxl (Podocalyxin): listed by Baccin 2020, Cain 2020, CellTalkDB, ConnectomeDB2025, Skelly 2018; inferred from the human pair; membrane ligand; curators' verdict: correct; PMID 9625756, 22814396
5. Cfh (Complement factor H): listed by Baccin 2020, Cain 2020, CellTalkDB, NicheNet v1; secreted ligand; curators' verdict: irrelevant; PMID 10377245
6. Vcan (Versican core protein): listed by Baccin 2020, Cain 2020, LIANA mouse consensus, Skelly 2018; ecm ligand; curators' verdict: correct; PMID 16148216
7. Calm1 (Calmodulin-1): listed by Cain 2020, CellTalkDB, OmniPath ligrecextra; PMID 10677354, 21664913, 32196115, 22711531
8. A0A0G2JF74: listed by OmniPath ligrecextra; PMID 10725346, 8896607, 18250165, 8892633
9. Calm2 (Calmodulin-2): listed by Cain 2020
10. Calm3 (Calmodulin-3): listed by Cain 2020
11. Col18a1 (Collagen alpha-1(XVIII) chain): listed by NicheNet v1; predicted
12. D3YW47: listed by OmniPath ligrecextra; stimulation; PMID 12889478, 18606703
13. E0CZC0: listed by OmniPath ligrecextra; PMID 10950950, 10221651, 32196115
14. E9Q8B5: listed by OmniPath ligrecextra; stimulation; PMID 10377245
15. E9Q8I0: listed by OmniPath ligrecextra; stimulation; PMID 10377245